Plaat3 (MGI:MGI:2179715)
Organism: Mus musculus
Type: Gene Ontology causal activity model

Annotated activities:
- Plaat3 acts causally upstream of or within response to bacterium [PMID 23012479]